SynGO synapse annotation of Eif3a
Organism: Mus musculus
Type: Gene Ontology causal activity model
Rationale: The protein co-purifies with post-synaptic densities in a purification scheme starting from juvenile mouse hippocampus, and is identified by mass spectrometry. - The protein is listed in Sup.Table S12 tab "High confidence PSD". 19/09/2018 Pim - Protein mentioned on row 572 of Suppl.Table.12. Experimental description: "juvenile mouse hippocampus"

Annotated activities:
1. activity of Eif3a [PMID 25211037]
   occurs in: postsynaptic density (part of hippocampal formation) [PMID 25211037]

Gene products: Eif3a